Possible Homo sapiens genes, matched automatically to the figure's text: CTNNB1, ZNF281, MIR34A, LGR5, MMP9, SOX4

Caption: Regulation of ZNF-281 expression and ZNF-281’s role in carcinogenesis. The illustration above shows the most important regulating factors of ZNF-281 expression and outcomes of ZNF-281 stimulation. SOX4 regulates cells’ differentiation and proliferation and induces EMT through ZNF-281. Another pathway stimulating EMT is initiated by Snail. ZNF-281 directly stimulates Snail, creating a positive feedback loop. Any DNA damage, including administering DNA-damaging drugs, will cause an increase in ZNF-281 expression. p53 represses ZNF-281 and its inhibition is mediated by miR34a. ZNF-281 induces epithelial–mesenchymal transition (EMT) and keeps cells in the mesenchymal state, enabling cancerous cells to migrate and invade. Cells acquire a spindle shape, lose E-cadherin in the membrane and have β-catenin translocated from the membrane to the nucleus, resulting in weakening of cell junctions. ZNF-281 induces expression of CD133 and LGR5 (prognostic stem cell markers) and is responsible for cells gaining pluripotency and maintaining their newly acquired stem cell traits. Up-regulated ZNF-281 expression is proven to be correlated with progression and metastasis of the cancers listed above. In glioma, ZNF-281 expression down-regulates NF-κB1 and MMP9 protein expression—both responsible for glioma cells’ invasiveness. In non-small cell lung cancer, ZNF-281 gene expression suppresses carcinogenesis via promotion of apoptosis, inhibition of proliferation and tumor suppression. Therefore, ZNF-281’s down-regulation in glioma and NSCLC is correlated with its progression and metastasis.
Paper: ZNF-281 as the Potential Diagnostic Marker of Oral Squamous Cell Carcinoma. Anna Starzyńska, et al. Cancers (Basel). 2021 Jun;13(11):2661. PMC8197962, F1
Pathway figure: ZNF-281 as the Potential Diagnostic Marker of Oral Squamous Cell Carcinoma
